EC 4.1.1.100: prephenate decarboxylase

Other names: non-aromatizing prephenate decarboxylase
Class: Lyases (EC 4.-.-.-) > Carbon-carbon lyases (EC 4.1.-.-) > Carboxy-lyases (EC 4.1.1.-)
Reaction catalysed:
- prephenate + H(+) = 3-[(4R)-4-hydroxycyclohexa-1,5-dien-1-yl]-2-oxopropanoate + CO2
Rhea reactions: prephenate + H(+) = 3-[(4R)-4-hydroxycyclohexa-1,5-dien-1-yl]-2-oxopropanoate + CO2 (RHEA:33499)
Comments:
- The enzyme, characterized from the bacterium Bacillus subtilis, is involved in the biosynthesis of the nonribosomally synthesized dipeptide antibiotic bacilysin, composed of L-alanine and L-anticapsin.
- The enzyme isomerizes only the pro-R double bond in prephenate.
Pathways recorded on its proteins:
- Antibiotic biosynthesis; bacilysin biosynthesis (3)

Swiss-Prot proteins (4 in 4 organisms):
- Bacillus amyloliquefaciens (Bacillus velezensis): bacA (Q8KWT1)
- Bacillus subtilis: bacA (Q8KWT6)
- Bacillus subtilis (strain 168): bacA (P39638)
- Planktothrix agardhii (strain NIVA-CYA 126/8): aerD (A0A073CEA3)
